Organism: Homo sapiens
Location: Cytoplasm
General function: Involved in GTPase activator activity
Specific function: Regulates the GDP/GTP exchange reaction of the Rho proteins by inhibiting the dissociation of GDP from them, and the subsequent binding of GTP to them
Domains: Rho_GDI (PF02115)

## Associated metabolites
Guanosine triphosphate; Guanosine diphosphate

## Gene Ontology
Component: cytoplasm; intracellular part; cell part
Function: enzyme regulator activity; rho gdp-dissociation inhibitor activity; gtpase regulator activity; gdp-dissociation inhibitor activity; small gtpase regulator activity; nucleoside-triphosphatase regulator activity

## References
PMID 15489334, PMID 15592455, PMID 19608861, PMID 19690332, PMID 19054851, PMID 8262133, PMID 8356058, PMID 8434008, PMID 2226408, PMID 10655614

Protein: Rho GDP-dissociation inhibitor 2 (gene ARHGDIB, UniProt P52566, HMDBP01787, locus 12p12.3); also called Ly-GDI, Rho GDI 2, Rho-GDI beta